MNXR111428: R07844

Reaction: all-trans-lycopene (MNXM1364638) = (2S,2'S)-Oscillol (MNXM65876)
Not balanced or not checked.
Compounds:
- all-trans-lycopene (MNXM1364638; chebi:15948), C40H56, charge 0, SMILES CC(C)=CCC/C(C)=C/C=C/C(C)=C/C=C/C(C)=C/C=C/C=C(C)/C=C/C=C(C)/C=C/C=C(\C)CCC=C(C)C
- (2S,2'S)-Oscillol (MNXM65876; chebi:80412), C40H56O4, charge 0, SMILES CC(/C=C/C=C(C)/C=C/C=C(C)/C=C/[C@H](O)C(C)(C)O)=C\C=C\C=C(C)\C=C\C=C(C)\C=C\C=C(C)\C=C\[C@H](O)C(C)(C)O

The same reaction in each source database:
- KEGG R07844: Lycopene <=> (2S,2'S)-Oscillol
- ModelSEED rxn07635 (R07844): Lycopene = (2S,2'S)-Oscillol
